Data on one enzyme class from the literature (BRENDA)
Reaction: preferential cleavage in B chain of insulin: Asn3-/-Gln, Gly13-/-Ala, Tyr26-/-Thr

Reaction and mechanism:
- preferential cleavage in B chain of insulin: Asn3-/-Gln, Gly13-/-Ala, Tyr26-/-Thr (catalytic residues are Glu219 and Glu133, numbering from the preproform, Glu219 and Glu133 form a catalytic dyad); Aspergillus niger var. macrosporus [Yabuki 2004]
- preferential cleavage in B chain of insulin: Asn3-/-Gln, Gly13-/-Ala, Tyr26-/-Thr (catalytic residues are GluB110 and GluB24, catalytic mechanism); Aspergillus niger var. macrosporus [Sasaki 2004]
- preferential cleavage in B chain of insulin: Asn3-/-Gln, Gly13-/-Ala, Tyr26-/-Thr (catalytic residues are GluB110 and GluB24, detailed catalytic mechanism, overview); Aspergillus niger var. macrosporus [Sasaki 2005]

Substrates and products:
- enzyme seems to cleave only peptides which contain large residues at p2 site, hardly influenced by the charges of the residues; Aspergillus niger [Komatsu 1998]
- substrate specificity; Aspergillus niger var. macrosporus [Sasaki 2005]
- the enzyme is a non-pepsin-type acid proteinase, and shows a primary specificity for Tyr, Phe, His, Asn, Asp, Gln, and Glu at P1 position, cleavage site specificity overview; Aspergillus niger var. macrosporus [Takahashi 2004]
- angiotensin II + H2O -> DRVYIH + Pro-Phe; Aspergillus niger var. macrosporus [Kubota 2005, Sasaki 2005]
- bovine pancreatic ribonuclease A + H2O -> ?; Aspergillus niger [Takahashi 1998, Takahashi 1997]
- casein + H2O -> ?; Aspergillus niger var. macrosporus [Yabuki 2004, Takahashi 2004]
- casein + H2O -> hydrolyzed casein; Aspergillus niger [Iio 1976]
- Hemoglobin + H2O -> ?; Aspergillus niger, Aspergillus niger var. macrosporus [Huang 2000, Yabuki 2004]
- Hemoglobin + H2O -> ? (substrate from Bos taurus); Aspergillus niger var. macrosporus [Takahashi 2004]
- Hemoglobin + H2O -> Hydrolyzed hemoglobin (acid denatured hemoglobin); Aspergillus niger [Chang 1976]
- Milk casein + H2O -> ?; Aspergillus niger [Huang 2000]
- oxidized in sulin B chain A + H2O -> ?; Aspergillus niger [Takahashi 1998]
- oxidized insulin B chain + H2O -> FVN + QHLCGSHLVE + ALYLVCGERGFFY + TPKA (substrate from Bos taurus, cleavage site specificity); Aspergillus niger var. macrosporus [Takahashi 2004]
- Oxidized insulin B-chain + H2O -> Hydrolyzed insulin B-chain (major cleavage sites: Asn3-Gln4, Glu13-Ala14, Tyr26-Thr27, minor site: Gly20-Glu21); Aspergillus niger [Tanaka 1977, Iio 1976]
- oxidized pancreatic ribonuclease A + H2O -> ? (substrate from Bos taurus); Aspergillus niger var. macrosporus [Takahashi 2004]
- RGFFHTPRA + H2O -> ?; Aspergillus niger [Komatsu 1998]
- RGFFTPRA + H2O -> ?; Aspergillus niger [Komatsu 1998]
- RGFFYTPRA + H2O -> ?; Aspergillus niger [Komatsu 1998]
- RGFMTPRA + H2O -> ?; Aspergillus niger [Komatsu 1998]
- substance P + H2O -> RPKPQQFF + Gly-Leu-Met; Aspergillus niger var. macrosporus [Kubota 2005, Sasaki 2005]

Inhibitors (-):
- insensitive to pepstatin, DAN and EPNP; Aspergillus niger [Takahashi 1998]
- insensitive to pepstatin, diazoacetyl-DL-norleucine methyl ester, and 1,2-epoxy-3-(p-nitrophenoxy)propane; Aspergillus niger [Komatsu 1998]
- no inhibition by diisopropyl fluorophosphate; no inhibition by pepstatin; Aspergillus niger [Iio 1976]
- no inhibition by pepstatin; Aspergillus niger [Chang 1976]
- no inhibition by pepstatin, DAN, and 1.2-epoxy-3-(4-nitrophenoxy)propane; Aspergillus niger var. macrosporus [Takahashi 2004]
- 1,2-epoxy-3-(4-nitrophenoxy)propane (not); Aspergillus niger [Iio 1976]
- 1,2-epoxy-3-(4-nitrophenoxy)propane (pH-profile); Aspergillus niger [Chang 1976]
- Diazoacetyl-DL-norleucine methyl ester (in the presence of Cu2+); Aspergillus niger [Iio 1976]
- Diazoacetyl-DL-norleucine methyl ester (in the presence of Cu2+; pH-profile); Aspergillus niger [Chang 1976]
- DL-1-Diazo-3-tosylamido-2-heptanone; Aspergillus niger [Chang 1976]
- L-1-Diazo-3-tosylamido-4-phenyl-2-butanone; Aspergillus niger [Chang 1976]
- synthetic propeptides (wild-type sequence Ala1-Asn41 and diverse truncated or mutated propeptides, overview, Ala1-Asn41 shows specific competitive inhibition, while mutants, especially R19A and H20A, show weak inhibitory effects, detailed overview); Aspergillus niger var. macrosporus [Kubota 2005]

Ki:
- inhibition kinetics of truncated or mutated propeptides, detailed overview; Aspergillus niger var. macrosporus [Kubota 2005]
- 0.000027 mM for synthetic propeptide Ala1-Asn24 (pH 4.0, 30°C); Aspergillus niger var. macrosporus [Kubota 2005]

KM:
- kinetics, thermodynamics, overview; Aspergillus niger var. macrosporus [Kubota 2005]
- 0.016 mM for RGFFHTPRA (pH 1.8, 37°C); Aspergillus niger [Komatsu 1998]
- 0.016 mM for RGFMTPRA (pH 1.8, 37°C); Aspergillus niger [Komatsu 1998]
- 0.07 mM for RGFFTPRA (pH 1.8, 37°C); Aspergillus niger [Komatsu 1998]
- 0.33 mM for RGFFYTPRA (pH 1.8, 37°C); Aspergillus niger [Komatsu 1998]

kcat:
- 0.19 s-1 for RGFFHTPRA (pH 1.8, 37°C); Aspergillus niger [Komatsu 1998]
- 0.26 s-1 for RGFMTPRA (pH 1.8, 37°C); Aspergillus niger [Komatsu 1998]
- 0.48 s-1 for RGFFTPRA (pH 1.8, 37°C); Aspergillus niger [Komatsu 1998]
- 0.54 s-1 for RGFFYTPRA (pH 1.8, 37°C); Aspergillus niger [Komatsu 1998]
- 6.08 s-1 for RGFFYTPRA (pH 1.8, 37°C); Aspergillus niger [Komatsu 1998]

Specific activity:
- activities of wild-type and mutant enzymes, overview; Aspergillus niger var. macrosporus [Yabuki 2004]

Localisation:
- extracellular; Aspergillus niger [Chang 1976]
- extracellular (the enzyme is secreted); Aspergillus niger var. macrosporus [Takahashi 2004, Sasaki 2004, Sasaki 2005]

Source tissue:
- commercial preparation (proctase powder, crude enzyme powder from waters of Koji cultures); Aspergillus niger [Iio 1976]
- culture filtrate; Aspergillus niger [Chang 1976]

Post-translational modification:
- proteolytic modification (the enzyme is synthesized as preproform and performs autoprocessing to the mature enzyme); Aspergillus niger var. macrosporus [Yabuki 2004]
- proteolytic modification (the enzyme is synthesized as preproform and performs autoprocessing to the mature enzyme removing the 41-amino acid propeptide and an 11-amino acid intervening peptide); Aspergillus niger var. macrosporus [Kubota 2005]
- proteolytic modification (the enzyme is synthesized as preproform and performs autoprocessing to the mature enzyme removing the 41-amino acid propeptide and an 11-amino acid intervening peptide, overview); Aspergillus niger var. macrosporus [Takahashi 2004]
- proteolytic modification (the zymogen is autocatalytically activated under acidic conditions to the mature enzyme with a two-chain structure. The major pathway of activation includes initial fast cleavage at Glu12-Ala13, followed by stepwise cleavages in the N-terminal and intervening propeptide regions. The same activation profile is obtained with the recombinant zymogen lacking the N-terminal 12-aa sequence); Aspergillus niger [Huang 2007]

Variants:
- D123A (site-directed mutagenesis, activity is almost at background levels); Aspergillus niger [Huang 2000]
- D123E (site-directed mutagenesis, activity not detectable, below 0.2%); Aspergillus niger [Huang 2000]
- D123E/E219D (site-directed mutagenesis, weak activity against acid-denatured hemoglobin); Aspergillus niger [Huang 2000]
- D123N (site-directed mutagenesis); Aspergillus niger [Huang 2000]
- D123N (site-directed mutagenesis, the mutant shows reduced activity compared to the wild-type enzyme); Aspergillus niger var. macrosporus [Yabuki 2004]
- D125N (site-directed mutagenesis, markedly active toward acid-denatured hemoglobin); Aspergillus niger [Huang 2000]
- D137N (site-directed mutagenesis, markedly active toward acid-denatured hemoglobin); Aspergillus niger [Huang 2000]
- D148N (site-directed mutagenesis, markedly active toward acid-denatured hemoglobin); Aspergillus niger [Huang 2000]
- D160N (site-directed mutagenesis, markedly active toward acid-denatured hemoglobin); Aspergillus niger [Huang 2000]
- D170N (site-directed mutagenesis, markedly active toward acid-denatured hemoglobin); Aspergillus niger [Huang 2000]
- D208N (site-directed mutagenesis); Aspergillus niger [Huang 2000]
- D220N (site-directed mutagenesis, markedly active toward acid-denatured hemoglobin); Aspergillus niger [Huang 2000]
- D225N (site-directed mutagenesis); Aspergillus niger [Huang 2000]
- D254N (site-directed mutagenesis); Aspergillus niger [Huang 2000]
- E128Q (site-directed mutagenesis); Aspergillus niger [Huang 2000]
- E141Q (site-directed mutagenesis); Aspergillus niger [Huang 2000]
- E152Q (site-directed mutagenesis, markedly active toward acid-denatured hemoglobin); Aspergillus niger [Huang 2000]
- E177Q (site-directed mutagenesis); Aspergillus niger [Huang 2000]
- E189Q (site-directed mutagenesis, markedly active toward acid-denatured hemoglobin); Aspergillus niger [Huang 2000]
- E206Q (site-directed mutagenesis); Aspergillus niger [Huang 2000]
- E211Q (site-directed mutagenesis); Aspergillus niger [Huang 2000]
- E2154A (site-directed mutagenesis); Aspergillus niger [Huang 2000]
- E219A (site-directed mutagenesis, activity is almost at background levels); Aspergillus niger [Huang 2000]
- E219A (site-directed mutagenesis, proform mutant, inactive mutant); Aspergillus niger var. macrosporus [Yabuki 2004]
- E219D (site-directed mutagenesis, activity not detectable, below 0.2%); Aspergillus niger [Huang 2000]
- E219Q (site-directed mutagenesis); Aspergillus niger [Huang 2000]
- E219Q (site-directed mutagenesis, proform mutant, inactive mutant); Aspergillus niger var. macrosporus [Yabuki 2004]
- E222Q (site-directed mutagenesis, markedly active toward acid-denatured hemoglobin); Aspergillus niger [Huang 2000]
- N213A (site-directed mutagenesis, proform mutant, the mutant shows reduced activity compared to the wild-type enzyme); Aspergillus niger var. macrosporus [Yabuki 2004]
- N65A (site-directed mutagenesis, proform mutant, the mutant shows increased activity compared to the wild-type enzyme); Aspergillus niger var. macrosporus [Yabuki 2004]
- Q133A (site-directed mutagenesis, proform mutant, inactive mutant); Aspergillus niger var. macrosporus [Yabuki 2004]
- Q133E (site-directed mutagenesis, proform mutant, inactive mutant); Aspergillus niger var. macrosporus [Yabuki 2004]
- Q133E/E219Q (site-directed mutagenesis, proform mutant, inactive mutant); Aspergillus niger var. macrosporus [Yabuki 2004]
- Q24E (site-directed mutagenesis); Aspergillus niger [Takahashi 1998]
- S162A (site-directed mutagenesis, proform mutant, the mutant shows reduced activity compared to the wild-type enzyme); Aspergillus niger var. macrosporus [Yabuki 2004]
- S167A (site-directed mutagenesis, proform mutant, the mutant shows reduced activity compared to the wild-type enzyme); Aspergillus niger var. macrosporus [Yabuki 2004]
- T126A (site-directed mutagenesis, proform mutant, the mutant shows reduced activity compared to the wild-type enzyme); Aspergillus niger var. macrosporus [Yabuki 2004]
- T134A (site-directed mutagenesis, proform mutant, the mutant shows similar activity compared to the wild-type enzyme); Aspergillus niger var. macrosporus [Yabuki 2004]
- T192A (site-directed mutagenesis, proform mutant, the mutant shows increased activity compared to the wild-type enzyme); Aspergillus niger var. macrosporus [Yabuki 2004]
- T268A (site-directed mutagenesis, proform mutant, the mutant shows reduced activity compared to the wild-type enzyme); Aspergillus niger var. macrosporus [Yabuki 2004]
- Y151F (site-directed mutagenesis, proform mutant, the mutant shows reduced activity compared to the wild-type enzyme); Aspergillus niger var. macrosporus [Yabuki 2004]
- Y154F (site-directed mutagenesis, proform mutant, the mutant shows reduced activity compared to the wild-type enzyme); Aspergillus niger var. macrosporus [Yabuki 2004]
- Y291F (site-directed mutagenesis, proform mutant, the mutant shows reduced activity compared to the wild-type enzyme); Aspergillus niger var. macrosporus [Yabuki 2004]

Subunits:
- primary, secondary, and tertiary structure analysis, overview; Aspergillus niger var. macrosporus [Takahashi 2004]
- secondary and three-dimensional structure determination and analysis, two-fold symmetry, the enzyme consists of a C-terminal light and an N-terminal heavy chain; Aspergillus niger var. macrosporus [Sasaki 2004]

Molecular weight:
- 22260 Da (amino acid sequence); Aspergillus niger [Takahashi 1998]

pH optimum:
- 1.1 (substrate hemoglobin); Aspergillus niger var. macrosporus [Yabuki 2004]
- 1.8 (substrate hemoglobin); Aspergillus niger var. macrosporus [Takahashi 2004]
- 2 (substrate casein); Aspergillus niger var. macrosporus [Yabuki 2004, Takahashi 2004]
- 2.6 (milk casein as substrate); Aspergillus niger [Huang 2000]
- 4 (assay at); Aspergillus niger var. macrosporus [Kubota 2005]
- 4-5; Aspergillus niger var. macrosporus [Sasaki 2005]
- 5.3 (hemoglobin as substrate); Aspergillus niger [Huang 2000]

pH range:
- pH profile; Aspergillus niger var. macrosporus [Kubota 2005]
- 1.5-7 (pH profile); Aspergillus niger var. macrosporus [Sasaki 2005]

Temperature optimum:
- 30 °C (assay at); Aspergillus niger, Aspergillus niger var. macrosporus [Iio 1976, Kubota 2005, Sasaki 2005]
- 55-60 °C; Aspergillus niger [Huang 2000]
- 60 °C (substrate casein, pH 1.5); Aspergillus niger var. macrosporus [Takahashi 2004]
- 70 °C (substrate casein, pH 2.6); Aspergillus niger var. macrosporus [Takahashi 2004]

Temperature range:
- 55-65 °C (large decrease in activity at 60-65°C); Aspergillus niger [Huang 2000]

pH stability:
- 6 (stable up to, unstable above with rapid irreversible inactivation); Aspergillus niger var. macrosporus [Takahashi 2004]

Thermal stability:
- the propeptide stabilizes the enzyme against thermal inactivation; Aspergillus niger var. macrosporus [Takahashi 2004]
- thermal stability overview, kinetics, thermodynamics, thermal unfolding is reversible at pH 5.0-6.0, overview, the wild-type propeptide stabilizes the enzyme, effects of truncated or mutated propeptides, overview; Aspergillus niger var. macrosporus [Kubota 2005]

Crystal structure:
- Aspergillus niger var. macrosporus Aspergillus niger; Aspergillus niger [Tanokura 1993]
- purified enzyme, 100 mg/ml protein in 1.4 M ammonium sulfate, 5% v/v dimethyl sulfoxide, 50 mM glycine, pH 2.1, hanging drop vapour diffusion method, X-ray diffraction structure determination and analysis at 1.4 A resolution, modeling; Aspergillus niger var. macrosporus [Sasaki 2004]

Cloning:
- cDNA cloning with pAR2113, Escherichia coli BL21(DE) expression system; Aspergillus niger [Takahashi 1998]
- DNA and amino acid sequence determination and analysis, expression in Escherichia coli; Aspergillus niger var. macrosporus [Takahashi 2004]
- expression of wild-type and mutant enzymes; Aspergillus niger var. macrosporus [Yabuki 2004]
- wild-type and mutant pro-enzymes expressed in Escherichia coli; Aspergillus niger [Huang 2000]

Purification:
- native extracellular enzyme from culture medium; Aspergillus niger var. macrosporus [Sasaki 2005]
- native extracellular enzyme from culture medium by ammonium sulfate fractionation, sulfoethyl resin chromatography, and repeated anion exchange chromatography; Aspergillus niger var. macrosporus [Takahashi 2004]
- proenzyme; Aspergillus niger [Takahashi 1998]
- recombinant wild-type and mutant enzymes including denaturation and refolding; Aspergillus niger var. macrosporus [Yabuki 2004]

Renaturation:
- recombinant wild-type and mutant enzymes, denaturation by 8 M urea, refolding after dialysis in 50 mM sodium acetate, pH 5.3, 10 mM 2-mercaptoethanol, at 4°C overnight; Aspergillus niger var. macrosporus [Yabuki 2004]

Organism:
- var. macrosporus; Aspergillus niger [Tanokura 1993]

Enzyme: EC 3.4.23.19: Aspergillopepsin II.
Class: Hydrolases > Acting on peptide bonds (peptidases) > Aspartic endopeptidases
Synonyms: More, Proteinase A, EC 3.4.23.6, Proctase A, Aspergillus niger var. macrosporus aspartic proteinase, acid proteinase A, non-pepsin type acid proteinase, acid proteinase, AGP, aspergilloglutamic peptidase, Aspergillus proteinase A
Protein:
- Aspergillus niger, Aspergillus niger var. macrosporus [Tanokura 1993, Yabuki 2004, Takahashi 2004, Kubota 2005, Sasaki 2004, Sasaki 2005]
- var. macrosporus; Aspergillus niger [Tanaka 1977, Chang 1976, Iio 1976, Takahashi 1997, Huang 2007]
- var.macrosporus; Aspergillus niger [Takahashi 1998, Komatsu 1998, Maeda 2003, Kojima 2000, Huang 2000]
Names used:
- belongs to different class than EC 3.4.23.18; Aspergillus niger [Chang 1976]
- non-pepsin-type acid proteinase; Aspergillus niger [Tanaka 1977, Chang 1976]
- the enzyme belongs to the A4 peptidase family; Aspergillus niger var. macrosporus [Takahashi 2004]
- the enzyme belongs to the G1 peptidase family; Aspergillus niger var. macrosporus [Yabuki 2004, Kubota 2005]
- acid proteinase; Aspergillus niger [Maeda 2003]
- acid proteinase A; Aspergillus niger [Takahashi 1998, Takahashi 1997, Huang 2000]
- AGP; Aspergillus niger var. macrosporus [Yabuki 2004, Kubota 2005, Sasaki 2004, Sasaki 2005]
- aspergilloglutamic peptidase; Aspergillus niger var. macrosporus, Aspergillus niger [Yabuki 2004, Kubota 2005, Sasaki 2004, Sasaki 2005, Huang 2007]
- Aspergillus proteinase A; Aspergillus niger var. macrosporus [Takahashi 2004]
- EC 3.4.23.6 (formerly); Aspergillus niger [Maeda 2003, Kojima 2000]
- non-pepsin type acid proteinase; Aspergillus niger [Huang 2000]
- Proctase A; Aspergillus niger, Aspergillus niger var. macrosporus [Takahashi 1998, Takahashi 2004]
- Proteinase A; Aspergillus niger [Takahashi 1998, Komatsu 1998, Kojima 2000, Takahashi 1997]

References:
[Tanaka 1977] Tanaka, N.; Takeuchi, M.; Ichishima, E. Purification of an acid proteinase from Aspergillus saitoi and determination of peptide bond specificity (1977), Biochim. Biophys. Acta, 485, 406-416.
[Chang 1976] Chang, W.Y.; Horiuchi, S.; Takahashi, K.; Yamasaki, M.; Yamada, Y. The structure and function of acid proteases. VI. Effects of acid protease-specific inhibitors on the acid proteases from Aspergillus niger var. macrosporus (1976), J. Biochem., 80, 975-981.
[Iio 1976] Iio, K.; Yamasaki, M. Specificity of acid proteinase A from Aspergillus niger var. macrosporus towards B-chain of performic acid oxidized bovine insulin (1976), Biochim. Biophys. Acta, 429, 912-924.
[Tanokura 1993] Tanokura, M.; Sasaki, H.; Muramatsu, T.; Iwata, S.; Hamaya, T.; Takizawa, T.; Takahashi, K. A new crystal form of proteinase A, a non-pepsin-type acid proteinase from Aspergillus niger var. macrosporus (1993), J. Biochem., 114, 457-458.
[Takahashi 1998] Takahashi, K.; Kagami, N.; Huang, X.P.; Kojima, M.; Inoue, H. Aspergillus niger acid proteinase A. Structure and function (1998), Adv. Exp. Med. Biol., 436, 275-282.
[Komatsu 1998] Komatsu, S.; Nishii, W.; Sasaki, H.; Muramatsu, T.; Tanokura, M. Substrate specificity of non-pepsin-type acid proteinase, Aspergillus niger proteinase A (1998), Adv. Exp. Med. Biol., 436, 345-348.
[Maeda 2003] Maeda, M.; Takeuchi, K.; Kojima, M.; Tanokura, M.; Kimura, K.; Amemiya, Y.; Kihara, H.; Takahashi, K. Kinetic studies of unfolding process of aspergillopepsin II by pH-jump methods (2003), Biochem. Biophys. Res. Commun., 301, 745-750.
[Kojima 2000] Kojima, M.; Tanokura, M.; Maeda, M.; Kimura, K.; Amemiya, Y.; Kihara, H.; Takahashi, K. pH-dependent unfolding of aspergillopepsin II studied by small-angle X-ray scattering (2000), Biochemistry, 39, 1364-1372.
[Takahashi 1997] Takahashi, K. The specificity of peptide bond cleavage of acid proteinase A from Aspergillus niger var. macrosporus toward oxidized ribonuclease A (1997), Biosci. Biotechnol. Biochem., 61, 381-383.
[Huang 2000] Huang, X.P.; Kagami, N.; Inoue, H.; Kojima, M.; Kimura, T.; Makabe, O.; Suzuki, K.; Takahashi, K. Identification of a glutamic acid and an aspartic acid residue essential for catalytic activity of aspergillopepsin II, a non-pepsin type acid proteinase (2000), J. Biol. Chem., 275, 26607-26614.
[Yabuki 2004] Yabuki, Y.; Kubota, K.; Kojima, M.; Inoue, H.; Takahashi, K. Identification of a glutamine residue essential for catalytic activity of aspergilloglutamic peptidase by site-directed mutagenesis (2004), FEBS Lett., 569, 161-164.
[Takahashi 2004] Takahashi, K. Aspergillopepsin II (2004), Handbook of Proteolytic Enzymes (Barrett, J. ; Rawlings, N. D. ; Woessner, J. F. , eds. ), 1, 221-224.
[Kubota 2005] Kubota, K.; Nishii, W.; Kojima, M.; Takahashi, K. Specific inhibition and stabilization of aspergilloglutamic peptidase by the propeptide. Identification of critical sequences and residues in the propeptide (2005), J. Biol. Chem., 280, 999-1006.
[Sasaki 2004] Sasaki, H.; Nakagawa, A.; Muramatsu, T.; Suganuma, M.; Sawano, Y.; Kojima, M.; Kubota, K.; Takahashi, K.; Tanokura, M. The three-dimensional structure of aspergilloglutamic peptidase from Aspergillus niger (2004), Proc. Jpn. Acad. Ser. B, 80, 435-438.
[Sasaki 2005] Sasaki, H.; Kojima, M.; Sawano, Y.; Kubota, K.; Suganuma, M.; Muramatsu, T.; Takahashi, K.; Tanokura, M. A proposed catalytic mechanism of aspergilloglutamic peptidase from Aspergillus niger (2005), Proc. Jpn. Acad. Ser. B, 81, 441-446.
[Huang 2007] Huang, X.P.; Yabuki, Y.; Kojima, M.; Inoue, H.; Takahashi, K. Activation profiles of the zymogen of aspergilloglutamic peptidase (2007), Biol. Chem., 388, 129-133.